RHEA:24520: saccharopine dehydrogenase (NAD(+), L-glutamate-forming)

Enzyme classification: EC 1.5.1.9, saccharopine dehydrogenase (NAD(+), L-glutamate-forming)
Equation: L-saccharopine + NAD(+) + H2O = (S)-2-amino-6-oxohexanoate + L-glutamate + NADH + H(+)
Participants:
- L-saccharopine [L-saccharopinate(1−)]: CHEBI:57951; formula C11H19N2O6, charge -1; SMILES [NH3+][C@@H](CCCC[NH2+][C@@H](CCC(=O)[O-])C(=O)[O-])C(=O)[O-]
- NAD(+) [NAD(1−)]: CHEBI:57540; formula C21H26N7O14P2, charge -1; SMILES NC(=O)c1ccc[n+]([C@@H]2O[C@H](COP(=O)([O-])OP(=O)([O-])OC[C@H]3O[C@@H](n4cnc5c(N)ncnc54)[C@H](O)[C@@H]3O)[C@@H](O)[C@H]2O)c1
- H2O [water]: CHEBI:15377; formula H2O, charge 0; SMILES O
- (S)-2-amino-6-oxohexanoate [L-allysine zwitterion]: CHEBI:58321; formula C6H11NO3, charge 0; SMILES [NH3+][C@@H](CCCC=O)C(=O)[O-]
- L-glutamate [L-glutamate(1−)]: CHEBI:29985; formula C5H8NO4, charge -1; SMILES [NH3+][C@@H](CCC(=O)[O-])C(=O)[O-]
- NADH [NADH(2−)]: CHEBI:57945; formula C21H27N7O14P2, charge -2; SMILES NC(=O)C1=CN([C@@H]2O[C@H](COP(=O)([O-])OP(=O)([O-])OC[C@H]3O[C@@H](n4cnc5c(N)ncnc54)[C@H](O)[C@@H]3O)[C@@H](O)[C@H]2O)C=CC1
- H(+) [hydron]: CHEBI:15378; formula H, charge 1; SMILES [H+]
Reaction SMILES (left to right): [NH3+][C@@H](CCCC[NH2+][C@@H](CCC(=O)[O-])C(=O)[O-])C(=O)[O-].NC(=O)C1=CC=C[N+]([C@@H]2O[C@H](COP(=O)([O-])OP(=O)([O-])OC[C@H]3O[C@@H](N4C=NC5=C4N=CN=C5N)[C@H](O)[C@@H]3O)[C@@H](O)[C@H]2O)=C1.[H]O[H]>>[H]C(=O)CCC[C@H]([NH3+])C(=O)[O-].[NH3+][C@@H](CCC(=O)[O-])C(=O)[O-].NC(=O)C1=CN([C@@H]2O[C@H](COP(=O)([O-])OP(=O)([O-])OC[C@H]3O[C@@H](N4C=NC5=C4N=CN=C5N)[C@H](O)[C@@H]3O)[C@@H](O)[C@H]2O)C=CC1.[H+]
Status: approved, chemically balanced.
Gene Ontology function: GO:0047131 saccharopine dehydrogenase (NAD+, L-glutamate-forming) activity
Cross-references: MetaCyc 1.5.1.9-RXN; Reactome R-HSA-70940.6; KEGG R02313

Enzymes curated in Swiss-Prot (5 proteins, 5 organisms):
- Homo sapiens (Human): AASS, Alpha-aminoadipic semialdehyde synthase, mitochondrial (Q9UDR5; physiological direction left-to-right; experimental; PMID:10775527, PMID:463877)
- Mus musculus (Mouse): Aass, Alpha-aminoadipic semialdehyde synthase, mitochondrial (Q99K67; physiological direction left-to-right; experimental; PMID:10567240)
- Arabidopsis thaliana (Mouse-ear cress): LKR/SDH, Alpha-aminoadipic semialdehyde synthase (Q9SMZ4)
- Bos taurus (Bovine): AASS, Alpha-aminoadipic semialdehyde synthase, mitochondrial (A8E657; physiological direction left-to-right; by similarity)
- Rattus norvegicus (Rat): Aass, Alpha-aminoadipic semialdehyde synthase, mitochondrial (A2VCW9; physiological direction left-to-right; by similarity)

Literature: PMID:6434529
